EC 1.14.99.52: L-cysteinyl-L-histidinylsulfoxide synthase (BRENDA)
Synonyms: 5-histidylcysteine sulfoxide synthase, OvoA, OvoAe, OvoAt
BRENDA pathways: cysteine metabolism
KEGG pathways: Cysteine and methionine metabolism; Taurine and hypotaurine metabolism
MetaCyc pathways: L-cysteine degradation I; taurine biosynthesis I

Protein:
- Trypanosoma cruzi, Erwinia tasmaniensis, Microcystis aeruginosa [Braunshausen 2011, Hu 2014, Liao 2017, Peck 2017, Song 2014b]
- A0A140GAV9 (collected in the Gulf of Naples, near Castel dell'Ovo, from a location that is not privately-owned or protected in any way, and in collected at the Marine Protected Area Gaiola at station G1 in October of 2013); Paracentrotus lividus [Castellano 2016a]
- A0A1D8U0C7, A0A1D8U386; Moorena producens, Moorena producens PAL-8-15-08-1 [Liao 2017]
- A0A7M7PQ98; Strongylocentrotus purpuratus [Castellano 2016b]
- ETA_00030 (B2VFD8) (gene ovoA); Erwinia tasmaniensis, Erwinia tasmaniensis DSM 17950 [Mashabela 2013, Bushnell 2012, Braunshausen 2011, Song 2013, Song 2014a]

Reaction and mechanism:
- L-histidine + L-cysteine + O2 = S-(L-histidin-5-yl)-L-cysteine S-oxide + H2O (catalytic mechanism: C-S bond formation is initiated by formation of a histidyl sp2 radical, formation of a histidyl PI-radical, and electrophilic attack of the iron-coordinated cysteine sulfoxide on histidine. The enzyme OvoA oxidizes cysteine to access an iron(IV)-oxo state (a in Figure 2) which then mediates oxidative sulfurization of histidine); Erwinia tasmaniensis [Braunshausen 2011]
- L-histidine + L-cysteine + O2 = S-(L-histidin-5-yl)-L-cysteine S-oxide + H2O (catalytic mechanism: C-S bond formation is initiated by formation of a histidyl sp2 radical, formation of a histidyl PI-radical, and electrophilic attack of the iron-coordinated cysteine sulfoxide on histidine. The enzyme OvoA oxidizes cysteine to access an iron(IV)-oxo state which then mediates oxidative sulfurization of histidine); Trypanosoma cruzi [Braunshausen 2011]
- L-histidine + L-cysteine + O2 = S-(L-histidin-5-yl)-L-cysteine S-oxide + H2O (the catalytic mechanism proceeds via radical intermediate, oxidation of histidine is thermodynamically most favorable for the formation of a HisNdelta(-H). radical via a proton-coupled electron transfer process, only the ferrous peroxysulfur complexes are sufficiently powerful enough oxidants to generate a histidyl-derived radical, not the superoxo-complexes); Erwinia tasmaniensis [Bushnell 2012]
- L-histidine + L-cysteine + O2 = S-(L-histidin-5-yl)-L-cysteine S-oxide + H2O (the enzyme catalysis follows an thiol-ene type mechanism, it catalyzes C-S bond formation through an OvoA generated L-cysteine thiyl radical that attacks the unsaturated imidazole ring of L-histidine, overview); Erwinia tasmaniensis [Mashabela 2013]

Natural substrates and products:
- OvoA in ovothiol biosynthesis is a mononuclear non-heme iron enzyme catalyzing the oxidative coupling between L-histidine and L-cysteine. It can also catalyze the oxidative coupling between hercynine and cysteine, yet with a different regioselectivity (cf. Ec 1.14.99.51). OvoA can also catalyze the oxidation of cysteine to either cysteine sulfinic acid or cystine, OvoA has cysteine dioxygenase activity (cf. EC 1.13.11.20). A 3-His catalytic triad is a prerequisite for the cysteine dioxygenase activity; Erwinia tasmaniensis [Song 2014b]
- an OvoA-like protein, full-length OvoA homologue, OvoA_2, is a monofunctional sulfoxide synthase; Moorena producens, Moorena producens PAL-8-15-08-1 [Liao 2017]
- besides catalyzing the four-electron oxidative coupling between histidine and cysteine, enzyme OvoA can also catalyze a direct oxidative coupling between hercynine and cysteine, which can shorten the ergothioneine biosynthetic pathway by two steps. Enzyme OvoA can also catalyze the reaction of egtB between hercynine and gamma-L-glutamyl-L-cysteine, EC 1.14.99.50; Erwinia tasmaniensis, Erwinia tasmaniensis DSM 17950 [Song 2013]
- short cyanobacterial OvoA-type enzymes may contribute to ergothioneine (EC 1.14.99.51) instead of ovothiol production; Microcystis aeruginosa [Liao 2017]
- the ovothiol biosynthetic sulfoxide synthase OvoA from Erwinia tasmaniensis (OvoAErwin) is a promiscuous enzyme. This enzyme is most efficient in making its native product S-(L-histidin-5-yl)-L-cysteine S-oxide, but, when presented with N-alpha-trimethylhistidine as a sulfur acceptor, the enzyme switches product specificity and produces gamma-L-glutamyl-S-(hercyn-2-yl)-L-cysteine S-oxide albeit with significantly lower efficiency; Erwinia tasmaniensis [Liao 2017]
- hercynine + gamma-L-glutamyl-L-cysteine + O2 -> gamma-L-glutamyl-S-(hercyn-2-yl)-L-cysteine S-oxide + H2O; Moorena producens, Moorena producens PAL-8-15-08-1 [Liao 2017]
- hercynine + L-cysteine + O2 -> S-(hercyn-2-yl)-L-cysteine S-oxide + H2O; Erwinia tasmaniensis, Erwinia tasmaniensis DSM 17950 [Song 2013]
- hercynine + L-cysteine + O2 -> S-(hercyn-2-yl)-L-cysteine S-oxide + H2O (reaction of EC 1.14.99.51); Erwinia tasmaniensis [Hu 2014, Song 2014b]
- L-histidine + L-cysteine + O2 -> S-(L-histidin-5-yl)-L-cysteine S-oxide + H2O; Erwinia tasmaniensis, Erwinia tasmaniensis DSM 17950, Trypanosoma cruzi, Moorena producens, Moorena producens PAL-8-15-08-1, Paracentrotus lividus, Strongylocentrotus purpuratus [Mashabela 2013, Bushnell 2012, Braunshausen 2011, Song 2013, Song 2014a, Hu 2014, Liao 2017, Peck 2017, Song 2014b, Castellano 2016a, Castellano 2016b]

Substrates and products:
- OvoA catalyzes efficient in vitro sulfurization of L-histidine, D-histidine, 2-fluoro-L-histidine and compounds other than amino acids. No activity with 4-bromoimidazole, 4(5)-(hydroxymethyl) imidazole, urocanic acid, N-alpha-acetyl-L-histidine, and carnosine, as well as 3-pyridin-2-ylalanine, 3-pyridin-3-ylalanine, 3-(2-thioxo-2,3-dihydro-1H-imidazol-4-yl)-L-alaninamide, 1-methylimidazole, 2,5-diiodo-L-histidine, 5-fluoro-L-histidine, 5-chloro-L-histidine, 5-bromo-L-histidine, and 5-iodo-L-histidine; Erwinia tasmaniensis, Erwinia tasmaniensis DSM 17950 [Mashabela 2013]
- OvoA incubated with hercynine (the normal substrate for EgtB, EC 1.14.99.50) and cysteine produces primarily cysteine sulfinic acid, the product of cysteine dioxygenase-type chemistry, cf. EC 1.13.11.20; Erwinia tasmaniensis [Peck 2017]
- OvoA substrate specificity and substrate binding pocket flexibility, NMR analysis, overview; Erwinia tasmaniensis, Erwinia tasmaniensis DSM 17950 [Song 2013]
- in a competitive reaction containing 1 mM of each histidine, N-alpha-trimethylhistidine, and cysteine, OvoAErwin produces only S-(L-histidin-5-yl)-L-cysteine S-oxide, whereas OvoAErw-NW and EgtB(ovo) produce exclusively gamma-L-glutamyl-S-(hercyn-2-yl)-L-cysteine S-oxide; Moorena producens, Moorena producens PAL-8-15-08-1 [Liao 2017]
- the OvoA-catalyzed reactions can be systematically modulated by a slight modification of one of its substrates, L-histidine. Substrate specificity of OvoA, detailed overview; Erwinia tasmaniensis [Song 2014b]
- the enzyme catalyzes the oxidative coupling between histidine and cysteine. It can also catalyze the oxidative coupling between hercynine and cysteine, yet with a different regioselectivity, NMR spectroscopic product analysis, overview. Enzyme OvoA can also catalyze the oxidation of cysteine to either cysteine sulfinic acid or cystine. OvoA-catalyzed reactions can be systematically modulated by a slight modification of one of its substrates, histidine; Erwinia tasmaniensis, Erwinia tasmaniensis DSM 17950 [Song 2014a]
- when OvoA's native substrate histidine is replaced by hercynine, OvoA can catalyze a one-step transformation reaction of hercynylcysteine S-oxide synthase, EC 1.14.99.51, resulting in kobs changes by 2fold for hercynine, while Km for cysteine increases from 0.3 mM to 3.19 mM. OvoA preferentially uses histidine and cysteine. OvoA also catalyzes the oxidation of cysteine to cysteine sulfinic acid, EC 1.13.11.20. Enzyme activity determination using : a 1H NMR assay of chemical shift of the imidazole hydrogen atoms; Erwinia tasmaniensis [Hu 2014]
- 2-fluoro-L-histidine + L-cysteine + O2 -> S-(2-fluoro-L-histidin-5-yl)-L-cysteine S-oxide + H2O; Erwinia tasmaniensis, Erwinia tasmaniensis DSM 17950 [Mashabela 2013]
- 4-methylimidazole + L-cysteine + O2 -> ? + H2O (very low activity); Erwinia tasmaniensis, Erwinia tasmaniensis DSM 17950 [Mashabela 2013]
- D-histidine + L-cysteine + O2 -> S-(D-histidin-5-yl)-L-cysteine S-oxide + S-(D-histidin-2-yl)-L-cysteine S-oxide + H2O (product: the reaction product as a mixture of 63% 5-D-histidyl-L-cysteine sulfoxide and 37% 2-D-histidyl-L-cysteine sulfoxide); Erwinia tasmaniensis, Erwinia tasmaniensis DSM 17950 [Mashabela 2013]
- hercynine + L-cysteine + O2 -> S-(hercyn-2-yl)-L-cysteine S-oxide + H2O; Erwinia tasmaniensis, Erwinia tasmaniensis DSM 17950 [Song 2014a]
- histamine + L-cysteine + O2 -> S-(histamin-5-yl)-L-cysteine S-oxide + H2O; Erwinia tasmaniensis [Mashabela 2013]
- L-cysteine + O2 -> cysteine sulfinic acid + H2O (oxidation of cysteine to cysteine sulfinic acid in presence of hercynine or L-histidine); Erwinia tasmaniensis, Erwinia tasmaniensis DSM 17950 [Song 2014a]
- L-cysteine + O2 -> L-cystine + H2O (oxidation of cysteine to cystine); Erwinia tasmaniensis, Erwinia tasmaniensis DSM 17950 [Song 2014a]
- L-histidinamide + L-cysteine + O2 -> S-(L-histidinamide-5-yl)-L-cysteine S-oxide + H2O; Erwinia tasmaniensis [Mashabela 2013]
- L-histidine + L-cysteine + O2 -> S-(L-histidin-5-yl)-L-cysteine S-oxide + H2O; Microcystis aeruginosa, Erwinia tasmaniensis [Liao 2017]
- L-histidine + L-cysteine + O2 -> S-(L-histidin-5-yl)-L-cysteine S-oxide + H2O (OvoA modifies the C5 position of the imidazole ring of L-His, site selectivity of the transformation); Erwinia tasmaniensis [Peck 2017]
- L-histidine + L-cysteine + O2 -> S-(L-histidin-5-yl)-L-cysteine S-oxide + H2O (evaluation of the mechanistic feasibility of the various possible iron-oxygen oxidants in the proton-coupled electron transfer process or the electron transfer process, overview); Erwinia tasmaniensis, Erwinia tasmaniensis DSM 17950 [Bushnell 2012]

Metals and ions:
- Fe2+ (a mononuclear non-heme iron enzyme); Erwinia tasmaniensis [Song 2014b]
- Fe2+ (a mononuclear non-heme iron enzyme, dependent on); Erwinia tasmaniensis [Bushnell 2012, Song 2013]
- Fe2+ (a mononuclear non-heme iron enzyme, dependent on, ligand with 2-His-1-carboxylate facial triad); Erwinia tasmaniensis [Song 2014a]
- Fe2+ (a mononuclear non-heme iron enzyme, iron-dependent enzyme, the molecular basis for iron recognition probably maps to a conserved HX3HXE motif in the N-terminal domains of both OvoA); Trypanosoma cruzi, Erwinia tasmaniensis [Braunshausen 2011]
- Fe2+ (an iron-dependent sulfoxide synthase); Microcystis aeruginosa, Moorena producens, Erwinia tasmaniensis [Liao 2017]
- Fe2+ (dependent on); Erwinia tasmaniensis [Mashabela 2013]
- Fe2+ (non-heme iron, required for catalysis); Erwinia tasmaniensis [Hu 2014]
- Fe2+ (non-heme iron, required for catalysis,residues in the HX3HXE motif might be involved in iron binding); Erwinia tasmaniensis [Peck 2017]
- Fe2+ (required, the DinB superfamily domain contains the conserved HX3HXE putative iron-binding motif); Paracentrotus lividus [Castellano 2016a]

Activators (+):
- ascorbate (provides a nearly 100fold increase in enzyme activity); Erwinia tasmaniensis [Mashabela 2013]
- D-isoascorbate (provides a nearly 100fold increase in enzyme activity); Erwinia tasmaniensis [Mashabela 2013]

KM:
- free-energy cost calculations for determining the catalytic mechanism, overview; Erwinia tasmaniensis [Bushnell 2012]
- 0.23 mM for histamine (pH 8.0, 26°C); Erwinia tasmaniensis [Mashabela 2013]
- 0.31 mM for L-histidinamide (pH 8.0, 26°C); Erwinia tasmaniensis [Mashabela 2013]
- 0.34 mM for L-histidine (pH 8.0, 26°C); Erwinia tasmaniensis [Mashabela 2013]
- 0.35 mM for L-cysteine (pH 8.0, 26°C, with L-histidine); Erwinia tasmaniensis [Mashabela 2013]
- 0.67 mM for D-histidine (pH 8.0, 26°C); Erwinia tasmaniensis [Mashabela 2013]

kcat:
- 0.36 s-1 for histamine (pH 8.0, 26°C); Erwinia tasmaniensis [Mashabela 2013]
- 0.57 s-1 for L-histidinamide (pH 8.0, 26°C); Erwinia tasmaniensis [Mashabela 2013]
- 0.78 s-1 for D-histidine (pH 8.0, 26°C); Erwinia tasmaniensis [Mashabela 2013]
- 3.3 s-1 for L-cysteine (pH 8.0, 26°C, with L-histidine); Erwinia tasmaniensis [Mashabela 2013]
- 3.4 s-1 for L-histidine (pH 8.0, 26°C); Erwinia tasmaniensis [Mashabela 2013]

kcat/KM:
- 0.018 mM-1 s-1 for 4-methylimidazole (pH 8.0, 26°C); Erwinia tasmaniensis [Mashabela 2013]
- 1.2 mM-1 s-1 for D-histidine (pH 8.0, 26°C); Erwinia tasmaniensis [Mashabela 2013]
- 1.6 mM-1 s-1 for histamine (pH 8.0, 26°C); Erwinia tasmaniensis [Mashabela 2013]
- 1.8 mM-1 s-1 for L-histidinamide (pH 8.0, 26°C); Erwinia tasmaniensis [Mashabela 2013]
- 10 mM-1 s-1 for L-histidine (pH 8.0, 26°C); Erwinia tasmaniensis [Mashabela 2013]
- 9.43 mM-1 s-1 for L-cysteine (pH 8.0, 26°C, with L-histidine); Erwinia tasmaniensis [Mashabela 2013]

Function:
- an OvoA-like protein, full-length OvoA homologue, OvoA_1, with a C-terminal methyltransferase, most OvoAs contain a C-terminal methyltransferase; Moorena producens [Liao 2017]
- enzyme structure modeling, excluding the C-terminal additional domain, overview; Paracentrotus lividus [Castellano 2016a]
- homologue OvoA_2 is a monofunctional sulfoxide synthase without a C-terminal methyltransferase; Moorena producens [Liao 2017]
- residues in the HX3HXE motif are catalytically important (i.e., likely bind iron). Structure homology modeling, overview; Erwinia tasmaniensis [Peck 2017]
- structure modeling and sequence comparisons; Erwinia tasmaniensis [Song 2014b]
- the enzyme requires coordination of iron(II) to an unusual iron-binding motif; Trypanosoma cruzi, Erwinia tasmaniensis [Braunshausen 2011]
- evolution (OvoA and EgtB, EC 1.14.99.50, are related in sequence, while they are biochemically distinct); Erwinia tasmaniensis [Hu 2014]
- evolution (OvoA evolved in most marine metazoans and was lost in bony vertebrates during the transition from the aquatic to terrestrial environment. Evolutionary history of OvoA in metazoans, overview); Strongylocentrotus purpuratus [Castellano 2016b]
- evolution (OvoA evolved in most marine metazoans and was lost in bony vertebrates during the transition from the aquatic to terrestrial environment. The DinB superfamily domain contains the conserved HX3HXE putative iron-binding motif. The residues 581-587, 602-603, 661-663, and 680, considered to be involved in the formation of SAM-binding site, are conserved with the bacterial orthologous gene. OvoA shares two protein domains with EgtB, the DinB superfamily domain and the FGE-sulfatase domain but differs for the additional C-terminal putative SAM-transferase domain. Evolutionary history of OvoA in metazoans, overview); Paracentrotus lividus [Castellano 2016a]
- evolution (cyanobacterial OvoA homologues (Egt-B(ovo)) have evolved to catalyze an EgtB-type reaction by convergent evolution, cf. EC 1.14.99.50, in a competitive reaction containing 1 mM of each histidine, N-alpha-trimethylhistidine, and cysteine, OvoAErw-NW and EgtB(ovo) produce exclusively gamma-L-glutamyl-S-(hercyn-2-yl)-L-cysteine S-oxide); Microcystis aeruginosa, Moorena producens [Liao 2017]
- evolution (cyanobacterial OvoA homologues (Egt-B(ovo)) have evolved to catalyze an EgtB-type reaction by convergent evolution, cf. EC 1.14.99.50, in a competitive reaction containing 1 mM of each histidine, N-alpha-trimethylhistidine, and cysteine, OvoAErw-NW and EgtB(ovo) produce exclusively gamma-L-glutamyl-S-(hercyn-2-yl)-L-cysteine S-oxide. Because Erwinia tasmaniensis and most other OvoA encoding organisms do not encode an EgtD-type histidine methyltransferase, it seems clear that this N-alpha-trimethylhistidine-consuming side activity of OvoAErwin has no physiological purpose. Such promiscuity may have facilitated the transition of an ancestral sulfoxide synthase from ovothiol to erothioneine biosynthesis); Erwinia tasmaniensis [Liao 2017]
- evolution (enzyme OvoA belongs to the 2-His-1-carboxylate catalytic triad type of mononuclear non-heme iron enzymes); Erwinia tasmaniensis [Song 2014a]
- evolution (the enzyme belongs to the sulfoxide synthases); Erwinia tasmaniensis [Mashabela 2013]
- evolution (the two known sulfoxide synthases EgtB and OvoA distinguish themselves from each other by their substrate preferences and product C-S bond regioselectivity); Erwinia tasmaniensis [Song 2013]
- malfunction (mutation of any of the residues in the HX3HXE motif in OvoA results in an over 100fold attenuation of activity); Erwinia tasmaniensis [Peck 2017]
- malfunction (mutation of the 2-His-1-carboxylate catalytic triad of the enzyme disrupts the cysteine dioxygenase activity); Erwinia tasmaniensis [Song 2014a]
- metabolism (OvoA in ovothiol biosynthesis catalyzes the oxidative coupling between L-histidine and L-cysteine. It can also catalyze the oxidative coupling between hercynine and cysteine, yet with a different regioselectivity. OvoA can also catalyze the oxidation of cysteine to either cysteine sulfinic acid or cystine. Formation of S-(L-histidin-5-yl)-L-cysteine S-oxide and cysteine sulfinic acid might be two branching pathways in OvoA catalysis); Erwinia tasmaniensis [Song 2014b]
- metabolism (OvoA is an iron(II) dependent sulfoxide synthase which catalyzes the first step in ovothiol A biosynthesis); Erwinia tasmaniensis [Mashabela 2013]
- metabolism (OvoAis required in ovothiol biosynthesis catalyzing the oxidative coupling between histidine and cysteine); Erwinia tasmaniensis [Song 2014a]
- metabolism (enzyme OvoA is responsible for the oxidative C-S bond formation in ovothiol biosynthesis. OvoA in ovothiol biosynthesis has a relaxed substrate specificity); Erwinia tasmaniensis [Hu 2014]
- metabolism (gene ovoA is involved in ovothiol biosynthesis); Paracentrotus lividus, Strongylocentrotus purpuratus [Castellano 2016a, Castellano 2016b]
- metabolism (sulfoxide synthase OvoA catalyzes the formation of 5-histidylcysteine sulfoxide in the ovothiol biosynthesis. Short cyanobacterial OvoA-type enzymes may contribute to ergothioneine (EC 1.14.99.51) instead of ovothiol production); Microcystis aeruginosa, Moorena producens, Erwinia tasmaniensis [Liao 2017]
- metabolism (the enzyme is involved in the ergothioneine and ovothiol biosynthesis. Besides catalyzing the oxidative coupling between histidine and cysteine, enzyme OvoA can also catalyze a direct oxidative coupling between hercynine and cysteine, which can shorten the ergothioneine biosynthetic pathway by two steps, overview); Erwinia tasmaniensis [Song 2013]
- metabolism (the enzyme is involved in the ovothiol biosynthesis); Trypanosoma cruzi, Erwinia tasmaniensis [Braunshausen 2011]
- physiological function (crucial role of OvoA in protecting embryos released in seawater from environmental cues, thus allowing the survival under different conditions); Paracentrotus lividus [Castellano 2016a]
- physiological function (ovothiol is proposed to be involved in H2O2 scavenging and facilitating the fertilization process); Erwinia tasmaniensis [Song 2013]
- physiological function (the enzyme is the ovothiol biosynthetic enzyme, ovothiols are histidine-derived thiols); Trypanosoma cruzi, Erwinia tasmaniensis [Braunshausen 2011]

Expression:
- down-regulated (at the pluteus stage PlOvoA mRNA is strongly downregulated after exposure to 0.005-0.010 mM Cd2+); Paracentrotus lividus [Castellano 2016a]
- up-regulated (PlOvoA embryo expression significantly increases at the pluteus stage and is upregulated by metals (Cd2+ and Mn2+) at concentrations mimicking polluted sea-water and by cyclic toxic algal blooms, leading to ovothiol biosynthesis. In silico analysis of the PlOvoA upstream region reveals metal and stress responsive elements. PlOvoA expression profile and response to environmental stress conditions, overview. A significant increase of PlOvoA mRNA is observed at the swimming blastula stage after exposure to 0.001-0.005 mM Cd2+, whereas at the early blastula and prism stages, the gene transcription is unaffected. On the contrary, at the pluteus stage PlOvoA mRNA is strongly down-regulated after exposure to 0.005-0.010 mM Cd2+. In the presence of Mn2+, the relative expression ratio of PlOvoA at the swimming blastula stage is close to the minimum value considered significant. No appreciable gene regulation is observed in other developmental stages); Paracentrotus lividus [Castellano 2016a]
- up-regulated (SpOvoA upstream region analysis reveals several metal and stress responsive elements, overview); Strongylocentrotus purpuratus [Castellano 2016b]

Localisation:
- membrane; Erwinia tasmaniensis [Mashabela 2013]

Source tissue:
- enzyme expression analysis; Strongylocentrotus purpuratus [Castellano 2016b]
- enzyme expression analysis, PlOvoA expression profile and response to environmental stress conditions, overview. Ovothiol levels significantly increase at the prism stage after exposure to the metal, with respect to the control, whereas no significant increase is detected at the swimming blastula stage; Paracentrotus lividus [Castellano 2016a]
- egg (sea urchin Paracentrotus lividus eggs contain high concentrations (in the mM range) of ovothiol A); Paracentrotus lividus [Castellano 2016a]
- egg (sea urchin Strongylocentrotus purpuratus eggs contain high concentrations (in the mM range) of ovothiol C); Strongylocentrotus purpuratus [Castellano 2016b]
- embryo; Strongylocentrotus purpuratus [Castellano 2016b]
- embryo (PlOvoA embryo expression significantly increased at the pluteus stage); Paracentrotus lividus [Castellano 2016a]

Variants:
- E176A (site-directed mutagenesis, the mutant shows reduced enzyme activity by at least 100fold compared to the wild-type enzyme); Erwinia tasmaniensis [Braunshausen 2011]
- E176H (site-directed mutagenesis); Erwinia tasmaniensis [Song 2014a]
- E176H (site-directed mutagenesis, the mutation changes OvoA from a 2-His-1-carboxylate to a 3-His ligand environment if the new third histidine residue replaces glutamate as the metal ligand. The mutant enzyme not only loses the cysteine dioxygenase activity but also stops catalyzing the formation of oxidative coupling products S-(L-histidin-5-yl)-L-cysteine S-oxide and cysteine sulfinic acid. The 2-His-1-carboxylate catalytic triad disrupts the cysteine dioxygenase activity); Erwinia tasmaniensis [Song 2014b]
- H170A (site-directed mutagenesis, the mutant shows reduced enzyme activity by at least 100fold compared to the wild-type enzyme); Erwinia tasmaniensis [Braunshausen 2011]
- H174A (site-directed mutagenesis, the mutant shows reduced enzyme activity by at least 100fold compared to the wild-type enzyme); Erwinia tasmaniensis [Braunshausen 2011]

pH optimum:
- 8 (assay at); Erwinia tasmaniensis [Mashabela 2013]

Temperature optimum:
- 26 °C (assay at); Erwinia tasmaniensis [Mashabela 2013]

Cloning:
- gene ovoA, multi-exonic gene with 18 exons, DNA and amino acid sequence analysis, sequence comparisons and phylogenetic analysis; Strongylocentrotus purpuratus [Castellano 2016b]
- gene ovoA, multi-exonic gene with 19 exons, DNA and amino acid sequence determination and analysis, sequence comparisons and phylogenetic analysis, quantitative real time PCR enzyme expression analysis; Paracentrotus lividus [Castellano 2016a]
- gene ovoA, recombinant expression of His-tagged enzyme in Escherichia coli; Trypanosoma cruzi, Erwinia tasmaniensis [Braunshausen 2011]
- gene ovoA, the mutant enzyme loses the cysteine dioxygenase activity but also stops catalyzing the formation of oxidative coupling product; Erwinia tasmaniensis [Song 2014a]
- recombinant overexpression of Strep-tagged enzyme in Escherichia coli; Erwinia tasmaniensis [Song 2013]

Purification:
- recombinant His-tagged enzyme from Escherichia coli by nickel affinity chromatography; Trypanosoma cruzi, Erwinia tasmaniensis [Braunshausen 2011]
- recombinant Strep-tagged enzyme from Escherichia coli by affinity chromatography; Erwinia tasmaniensis [Song 2013]

Application:
- synthesis (potential application of the oxidative coupling between hercynine and cysteine for industrial ergothioneine production); Erwinia tasmaniensis [Song 2014a]
- synthesis (the ergothioneine biosynthetic pathway (EgtA-EgtE catalysis) provides an opportunity for ergothioneine production through metabolic engineering, but the kinetic properties and the presence of side-reaction render OvoA not suitable for use in ergothioneine production through metabolic engineering); Erwinia tasmaniensis [Hu 2014]

Names used:
- 5-histidylcysteine sulfoxide synthase; Erwinia tasmaniensis, Trypanosoma cruzi [Bushnell 2012, Braunshausen 2011, Song 2014a]
- OvoA; Erwinia tasmaniensis, Trypanosoma cruzi, Moorena producens, Paracentrotus lividus, Strongylocentrotus purpuratus [Mashabela 2013, Bushnell 2012, Braunshausen 2011, Song 2013, Song 2014a, Hu 2014, Liao 2017, Peck 2017, Song 2014b, Castellano 2016a, Castellano 2016b]
- OvoA-like protein; Microcystis aeruginosa, Moorena producens [Liao 2017]
- OvoA_1; Moorena producens [Liao 2017]
- OvoA_2; Moorena producens [Liao 2017]
- OvoAe; Erwinia tasmaniensis [Braunshausen 2011]
- OvoAErwin; Erwinia tasmaniensis [Liao 2017]
- OvoAt; Trypanosoma cruzi [Braunshausen 2011]
- PlOvoA; Paracentrotus lividus [Castellano 2016a]
- short OvoA homologue; Microcystis aeruginosa [Liao 2017]
- SpOvoA; Strongylocentrotus purpuratus [Castellano 2016b]
- sulfoxide synthase; Erwinia tasmaniensis [Peck 2017]

References:
[Mashabela 2013] Mashabela, G.T.; Seebeck, F.P. Substrate specificity of an oxygen dependent sulfoxide synthase in ovothiol biosynthesis (2013), Chem. Commun. (Camb. ), 49, 7714-7716.
[Bushnell 2012] Bushnell, E.A.; Fortowsky, G.B.; Gauld, J.W. Model iron-oxo species and the oxidation of imidazole: insights into the mechanism of OvoA and EgtB? (2012), Inorg. Chem., 51, 13351-13356.
[Braunshausen 2011] Braunshausen, A.; Seebeck, F.P. Identification and characterization of the first ovothiol biosynthetic enzyme (2011), J. Am. Chem. Soc., 133, 1757-1759.
[Song 2013] Song, H.; Leninger, M.; Lee, N.; Liu, P. Regioselectivity of the oxidative C-S bond formation in ergothioneine and ovothiol biosyntheses (2013), Org. Lett., 15, 4854-4857.
[Song 2014a] Song, H.; Her, A.S.; Raso, F.; Zhen, Z.; Huo, Y.; Liu, P. Cysteine oxidation reactions catalyzed by a mononuclear non-heme iron enzyme (OvoA) in ovothiol biosynthesis (2014), Org. Lett., 16, 2122-2125.
[Hu 2014] Hu, W.; Song, H.; Sae Her, A.; Bak, D.W.; Naowarojna, N.; Elliott, S.J.; Qin, L.; Chen, X.; Liu, P. Bioinformatic and biochemical characterizations of C-S bond formation and cleavage enzymes in the fungus Neurospora crassa ergothioneine biosynthetic pathway (2014), Org. Lett., 16, 5382-5385 .
[Liao 2017] Liao, C.; Seebeck, F.P. Convergent evolution of ergothioneine biosynthesis in cyanobacteria (2017), ChemBioChem, 18, 2115-2118 .
[Peck 2017] Peck, S.C.; van der Donk, W.A. Go it alone four-electron oxidations by mononuclear non-heme iron enzymes (2017), J. Biol. Inorg. Chem., 22, 381-394 .
[Song 2014b] Song, H.; Her, A.; Raso, F.; Zhen, Z.; Huo, Y.; Liu, P. Cysteine oxidation reactions catalyzed by a mononuclear non-heme iron enzyme (OvoA) in ovothiol biosynthesis (2014), Org. Lett., 16, 2122-2125 .
[Castellano 2016a] Castellano, I.; Migliaccio, O.; D'Aniello, S.; Merlino, A.; Napolitano, A.; Palumbo, A. Shedding light on ovothiol biosynthesis in marine metazoans (2016), Sci. Rep., 6, 21056 .
[Castellano 2016b] Castellano, I.; Migliaccio, O.; D'Aniello, S.; Merlino, A.; Napolitano, A.; Palumbo, A. Shedding light on ovothiol biosynthesis in marine metazoans (2016), Sci. Rep., 6, 21506 .